MNXR168861: acyl-lipid (n+3)-(Z)-desaturase (ferredoxin)

Reaction: 2 oxidized [2Fe-2S]-[ferredoxin] (MNXM1089881) + a (9Z,12Z)-octadecadienoyl-containing glycerolipid (MNXM162256) + 2 H2O (WATER) = 2 reduced [2Fe-2S]-[ferredoxin] (MNXM1089882) + a (9Z)-octadecenoyl-containing glycerolipid (MNXM65474) + O2 (MNXM735438)
Not balanced or not checked.
Compounds:
- oxidized [2Fe-2S]-[ferredoxin] (MNXM1089881; rheaG:10000)
- a (9Z,12Z)-octadecadienoyl-containing glycerolipid (MNXM162256; chebi:88351), C18H31O*, charge 0, SMILES [*]C(=O)CCCCCCC/C=C\C/C=C\CCCCC
- H2O (WATER; mnx:WATER), H2O, charge 0, SMILES [H]O[H]
- reduced [2Fe-2S]-[ferredoxin] (MNXM1089882; rheaG:10001)
- a (9Z)-octadecenoyl-containing glycerolipid (MNXM65474; chebi:88240), C18H33O*, charge 0, SMILES [*]C(=O)CCCCCCC/C=C\CCCCCCCC
- O2 (MNXM735438; chebi:15379), O2, charge 0, SMILES O=O
EC numbers: 1.14.19.23 (acyl-lipid (n+3)-(Z)-desaturase (ferredoxin))

The same reaction in each source database:
- Rhea 46376: a (9Z)-octadecenoyl-containing glycerolipid + 2 reduced [2Fe-2S]-[ferredoxin] + O2 + 2 H(+) = a (9Z,12Z)-octadecadienoyl-containing glycerolipid + 2 oxidized [2Fe-2S]-[ferredoxin] + 2 H2O
